Dexamethasone (part 24 of 41)
Homo sapiens, Comparative Toxicogenomics Database, MeSH D003907

- [INS protein co-treated with Dexamethasone co-treated with 1-Methyl-3-isobutylxanthine co-treated with Indomethacin co-treated with bisphenol F] results in decreased expression of NAV1 mRNA (PMID 28628672)
- [INS protein co-treated with Dexamethasone co-treated with 1-Methyl-3-isobutylxanthine co-treated with Indomethacin co-treated with bisphenol F] results in decreased expression of NAV2 mRNA (PMID 28628672)
- [INS protein co-treated with Dexamethasone co-treated with 1-Methyl-3-isobutylxanthine co-treated with Indomethacin co-treated with bisphenol F] results in decreased expression of NBPF10 mRNA (PMID 28628672)
- [INS protein co-treated with Dexamethasone co-treated with 1-Methyl-3-isobutylxanthine co-treated with Indomethacin co-treated with bisphenol F] results in decreased expression of NBPF14 mRNA (PMID 28628672)
- [INS protein co-treated with Dexamethasone co-treated with 1-Methyl-3-isobutylxanthine co-treated with Indomethacin co-treated with bisphenol F] results in decreased expression of NBPF3 mRNA (PMID 28628672)
- [INS protein co-treated with Dexamethasone co-treated with 1-Methyl-3-isobutylxanthine co-treated with Indomethacin co-treated with bisphenol F] results in decreased expression of NCOA3 mRNA (PMID 28628672)
- [INS protein co-treated with Dexamethasone co-treated with 1-Methyl-3-isobutylxanthine co-treated with Indomethacin co-treated with bisphenol F] results in decreased expression of NCOR2 mRNA (PMID 28628672)
- [INS protein co-treated with Dexamethasone co-treated with 1-Methyl-3-isobutylxanthine co-treated with Indomethacin co-treated with bisphenol F] results in decreased expression of NFAT5 mRNA (PMID 28628672)
- [INS protein co-treated with Dexamethasone co-treated with 1-Methyl-3-isobutylxanthine co-treated with Indomethacin co-treated with bisphenol F] results in decreased expression of NGRN mRNA (PMID 28628672)
- [INS protein co-treated with Dexamethasone co-treated with 1-Methyl-3-isobutylxanthine co-treated with Indomethacin co-treated with bisphenol F] results in decreased expression of NINL mRNA (PMID 28628672)
- [INS protein co-treated with Dexamethasone co-treated with 1-Methyl-3-isobutylxanthine co-treated with Indomethacin co-treated with bisphenol F] results in decreased expression of NISCH mRNA (PMID 28628672)
- [INS protein co-treated with Dexamethasone co-treated with 1-Methyl-3-isobutylxanthine co-treated with Indomethacin co-treated with bisphenol F] results in decreased expression of NMRAL2P mRNA (PMID 28628672)
- [INS protein co-treated with Dexamethasone co-treated with 1-Methyl-3-isobutylxanthine co-treated with Indomethacin co-treated with bisphenol F] results in decreased expression of NOC3L mRNA (PMID 28628672)
- [INS protein co-treated with Dexamethasone co-treated with 1-Methyl-3-isobutylxanthine co-treated with Indomethacin co-treated with bisphenol F] results in decreased expression of NOL11 mRNA (PMID 28628672)
- [INS protein co-treated with Dexamethasone co-treated with 1-Methyl-3-isobutylxanthine co-treated with Indomethacin co-treated with bisphenol F] results in decreased expression of NOL6 mRNA (PMID 28628672)
- [INS protein co-treated with Dexamethasone co-treated with 1-Methyl-3-isobutylxanthine co-treated with Indomethacin co-treated with bisphenol F] results in decreased expression of NOL8 mRNA (PMID 28628672)
- [INS protein co-treated with Dexamethasone co-treated with 1-Methyl-3-isobutylxanthine co-treated with Indomethacin co-treated with bisphenol F] results in decreased expression of NOMO1 mRNA (PMID 28628672)
- [INS protein co-treated with Dexamethasone co-treated with 1-Methyl-3-isobutylxanthine co-treated with Indomethacin co-treated with bisphenol F] results in decreased expression of NOP2 mRNA (PMID 28628672)
- [INS protein co-treated with Dexamethasone co-treated with 1-Methyl-3-isobutylxanthine co-treated with Indomethacin co-treated with bisphenol F] results in decreased expression of NOP56P2 mRNA (PMID 28628672)
- [INS protein co-treated with Dexamethasone co-treated with 1-Methyl-3-isobutylxanthine co-treated with Indomethacin co-treated with bisphenol F] results in decreased expression of NOTCH2 mRNA (PMID 28628672)
- [INS protein co-treated with Dexamethasone co-treated with 1-Methyl-3-isobutylxanthine co-treated with Indomethacin co-treated with bisphenol F] results in decreased expression of NOTCH2NLA mRNA (PMID 28628672)
- [INS protein co-treated with Dexamethasone co-treated with 1-Methyl-3-isobutylxanthine co-treated with Indomethacin co-treated with bisphenol F] results in decreased expression of NPC1 mRNA (PMID 28628672)
- [INS protein co-treated with Dexamethasone co-treated with 1-Methyl-3-isobutylxanthine co-treated with Indomethacin co-treated with bisphenol F] results in decreased expression of NPIPA1 mRNA (PMID 28628672)
- [INS protein co-treated with Dexamethasone co-treated with 1-Methyl-3-isobutylxanthine co-treated with Indomethacin co-treated with bisphenol F] results in decreased expression of NPIPB15 mRNA (PMID 28628672)
- [INS protein co-treated with Dexamethasone co-treated with 1-Methyl-3-isobutylxanthine co-treated with Indomethacin co-treated with bisphenol F] results in decreased expression of NPIPB1P mRNA (PMID 28628672)
- [INS protein co-treated with Dexamethasone co-treated with 1-Methyl-3-isobutylxanthine co-treated with Indomethacin co-treated with bisphenol F] results in decreased expression of NPIPB3 mRNA (PMID 28628672)
- [INS protein co-treated with Dexamethasone co-treated with 1-Methyl-3-isobutylxanthine co-treated with Indomethacin co-treated with bisphenol F] results in decreased expression of NPIPB5 mRNA (PMID 28628672)
- [INS protein co-treated with Dexamethasone co-treated with 1-Methyl-3-isobutylxanthine co-treated with Indomethacin co-treated with bisphenol F] results in decreased expression of NPIPB7 mRNA (PMID 28628672)
- [INS protein co-treated with Dexamethasone co-treated with 1-Methyl-3-isobutylxanthine co-treated with Indomethacin co-treated with bisphenol F] results in decreased expression of NPM1P8 mRNA (PMID 28628672)
- [INS protein co-treated with Dexamethasone co-treated with 1-Methyl-3-isobutylxanthine co-treated with Indomethacin co-treated with bisphenol F] results in decreased expression of NRBP2 mRNA (PMID 28628672)
- [INS protein co-treated with Dexamethasone co-treated with 1-Methyl-3-isobutylxanthine co-treated with Indomethacin co-treated with bisphenol F] results in decreased expression of NSUN5 mRNA (PMID 28628672)
- [INS protein co-treated with Dexamethasone co-treated with 1-Methyl-3-isobutylxanthine co-treated with Indomethacin co-treated with bisphenol F] results in decreased expression of NSUN5P1 mRNA (PMID 28628672)
- [INS protein co-treated with Dexamethasone co-treated with 1-Methyl-3-isobutylxanthine co-treated with Indomethacin co-treated with bisphenol F] results in decreased expression of NUDT19 mRNA (PMID 28628672)
- [INS protein co-treated with Dexamethasone co-treated with 1-Methyl-3-isobutylxanthine co-treated with Indomethacin co-treated with bisphenol F] results in decreased expression of NXF1 mRNA (PMID 28628672)
- [INS protein co-treated with Dexamethasone co-treated with 1-Methyl-3-isobutylxanthine co-treated with Indomethacin co-treated with bisphenol F] results in decreased expression of OBSL1 mRNA (PMID 28628672)
- [INS protein co-treated with Dexamethasone co-treated with 1-Methyl-3-isobutylxanthine co-treated with Indomethacin co-treated with bisphenol F] results in decreased expression of ODF2 mRNA (PMID 28628672)
- [INS protein co-treated with Dexamethasone co-treated with 1-Methyl-3-isobutylxanthine co-treated with Indomethacin co-treated with bisphenol F] results in decreased expression of OGA mRNA (PMID 28628672)
- [INS protein co-treated with Dexamethasone co-treated with 1-Methyl-3-isobutylxanthine co-treated with Indomethacin co-treated with bisphenol F] results in decreased expression of OGG1 mRNA (PMID 28628672)
- [INS protein co-treated with Dexamethasone co-treated with 1-Methyl-3-isobutylxanthine co-treated with Indomethacin co-treated with bisphenol F] results in decreased expression of ORC6 mRNA (PMID 28628672)
- [INS protein co-treated with Dexamethasone co-treated with 1-Methyl-3-isobutylxanthine co-treated with Indomethacin co-treated with bisphenol F] results in decreased expression of PABPC1L mRNA (PMID 28628672)
- [INS protein co-treated with Dexamethasone co-treated with 1-Methyl-3-isobutylxanthine co-treated with Indomethacin co-treated with bisphenol F] results in decreased expression of PABPC1 mRNA (PMID 28628672)
- [INS protein co-treated with Dexamethasone co-treated with 1-Methyl-3-isobutylxanthine co-treated with Indomethacin co-treated with bisphenol F] results in decreased expression of PACSIN2 mRNA (PMID 28628672)
- [INS protein co-treated with Dexamethasone co-treated with 1-Methyl-3-isobutylxanthine co-treated with Indomethacin co-treated with bisphenol F] results in decreased expression of PALM2AKAP2 mRNA (PMID 28628672)
- [INS protein co-treated with Dexamethasone co-treated with 1-Methyl-3-isobutylxanthine co-treated with Indomethacin co-treated with bisphenol F] results in decreased expression of PAMR1 mRNA (PMID 28628672)
- [INS protein co-treated with Dexamethasone co-treated with 1-Methyl-3-isobutylxanthine co-treated with Indomethacin co-treated with bisphenol F] results in decreased expression of PCDHGA3 mRNA (PMID 28628672)
- [INS protein co-treated with Dexamethasone co-treated with 1-Methyl-3-isobutylxanthine co-treated with Indomethacin co-treated with bisphenol F] results in decreased expression of PDCD7 mRNA (PMID 28628672)
- [INS protein co-treated with Dexamethasone co-treated with 1-Methyl-3-isobutylxanthine co-treated with Indomethacin co-treated with bisphenol F] results in decreased expression of PDE4DIP mRNA (PMID 28628672)
- [INS protein co-treated with Dexamethasone co-treated with 1-Methyl-3-isobutylxanthine co-treated with Indomethacin co-treated with bisphenol F] results in decreased expression of PDXDC2P mRNA (PMID 28628672)
- [INS protein co-treated with Dexamethasone co-treated with 1-Methyl-3-isobutylxanthine co-treated with Indomethacin co-treated with bisphenol F] results in decreased expression of PDXK mRNA (PMID 28628672)
- [INS protein co-treated with Dexamethasone co-treated with 1-Methyl-3-isobutylxanthine co-treated with Indomethacin co-treated with bisphenol F] results in decreased expression of PES1 mRNA (PMID 28628672)
- [INS protein co-treated with Dexamethasone co-treated with 1-Methyl-3-isobutylxanthine co-treated with Indomethacin co-treated with bisphenol F] results in decreased expression of PFKP mRNA (PMID 28628672)
- [INS protein co-treated with Dexamethasone co-treated with 1-Methyl-3-isobutylxanthine co-treated with Indomethacin co-treated with bisphenol F] results in decreased expression of PGGHG mRNA (PMID 28628672)
- [INS protein co-treated with Dexamethasone co-treated with 1-Methyl-3-isobutylxanthine co-treated with Indomethacin co-treated with bisphenol F] results in decreased expression of PHB1P11 mRNA (PMID 28628672)
- [INS protein co-treated with Dexamethasone co-treated with 1-Methyl-3-isobutylxanthine co-treated with Indomethacin co-treated with bisphenol F] results in decreased expression of PHC2 mRNA (PMID 28628672)
- [INS protein co-treated with Dexamethasone co-treated with 1-Methyl-3-isobutylxanthine co-treated with Indomethacin co-treated with bisphenol F] results in decreased expression of PHLDB1 mRNA (PMID 28628672)
- [INS protein co-treated with Dexamethasone co-treated with 1-Methyl-3-isobutylxanthine co-treated with Indomethacin co-treated with bisphenol F] results in decreased expression of PHLDB3 mRNA (PMID 28628672)
- [INS protein co-treated with Dexamethasone co-treated with 1-Methyl-3-isobutylxanthine co-treated with Indomethacin co-treated with bisphenol F] results in decreased expression of PHLPP2 mRNA (PMID 28628672)
- [INS protein co-treated with Dexamethasone co-treated with 1-Methyl-3-isobutylxanthine co-treated with Indomethacin co-treated with bisphenol F] results in decreased expression of PI4KA mRNA (PMID 28628672)
- [INS protein co-treated with Dexamethasone co-treated with 1-Methyl-3-isobutylxanthine co-treated with Indomethacin co-treated with bisphenol F] results in decreased expression of PITPNM1 mRNA (PMID 28628672)
- [INS protein co-treated with Dexamethasone co-treated with 1-Methyl-3-isobutylxanthine co-treated with Indomethacin co-treated with bisphenol F] results in decreased expression of PITRM1 mRNA (PMID 28628672)
- [INS protein co-treated with Dexamethasone co-treated with 1-Methyl-3-isobutylxanthine co-treated with Indomethacin co-treated with bisphenol F] results in decreased expression of PKD1L2 mRNA (PMID 28628672)
- [INS protein co-treated with Dexamethasone co-treated with 1-Methyl-3-isobutylxanthine co-treated with Indomethacin co-treated with bisphenol F] results in decreased expression of PKD1 mRNA (PMID 28628672)
- [INS protein co-treated with Dexamethasone co-treated with 1-Methyl-3-isobutylxanthine co-treated with Indomethacin co-treated with bisphenol F] results in decreased expression of PLAGL1 mRNA (PMID 28628672)
- [INS protein co-treated with Dexamethasone co-treated with 1-Methyl-3-isobutylxanthine co-treated with Indomethacin co-treated with bisphenol F] results in decreased expression of PLCB1 mRNA (PMID 28628672)
- [INS protein co-treated with Dexamethasone co-treated with 1-Methyl-3-isobutylxanthine co-treated with Indomethacin co-treated with bisphenol F] results in decreased expression of PLCH2 mRNA (PMID 28628672)
- [INS protein co-treated with Dexamethasone co-treated with 1-Methyl-3-isobutylxanthine co-treated with Indomethacin co-treated with bisphenol F] results in decreased expression of PLEC mRNA (PMID 28628672)
- [INS protein co-treated with Dexamethasone co-treated with 1-Methyl-3-isobutylxanthine co-treated with Indomethacin co-treated with bisphenol F] results in decreased expression of PLXNA1 mRNA (PMID 28628672)
- [INS protein co-treated with Dexamethasone co-treated with 1-Methyl-3-isobutylxanthine co-treated with Indomethacin co-treated with bisphenol F] results in decreased expression of PLXNA4 mRNA (PMID 28628672)
- [INS protein co-treated with Dexamethasone co-treated with 1-Methyl-3-isobutylxanthine co-treated with Indomethacin co-treated with bisphenol F] results in decreased expression of PLXNB1 mRNA (PMID 28628672)
- [INS protein co-treated with Dexamethasone co-treated with 1-Methyl-3-isobutylxanthine co-treated with Indomethacin co-treated with bisphenol F] results in decreased expression of PMPCA mRNA (PMID 28628672)
- [INS protein co-treated with Dexamethasone co-treated with 1-Methyl-3-isobutylxanthine co-treated with Indomethacin co-treated with bisphenol F] results in decreased expression of PMS1 mRNA (PMID 28628672)
- [INS protein co-treated with Dexamethasone co-treated with 1-Methyl-3-isobutylxanthine co-treated with Indomethacin co-treated with bisphenol F] results in decreased expression of PMS2P9 mRNA (PMID 28628672)
- [INS protein co-treated with Dexamethasone co-treated with 1-Methyl-3-isobutylxanthine co-treated with Indomethacin co-treated with bisphenol F] results in decreased expression of PNPLA3 mRNA (PMID 28628672)
- [INS protein co-treated with Dexamethasone co-treated with 1-Methyl-3-isobutylxanthine co-treated with Indomethacin co-treated with bisphenol F] results in decreased expression of POFUT2 mRNA (PMID 28628672)
- [INS protein co-treated with Dexamethasone co-treated with 1-Methyl-3-isobutylxanthine co-treated with Indomethacin co-treated with bisphenol F] results in decreased expression of POM121 mRNA (PMID 28628672)
- [INS protein co-treated with Dexamethasone co-treated with 1-Methyl-3-isobutylxanthine co-treated with Indomethacin co-treated with bisphenol F] results in decreased expression of POTEF mRNA (PMID 28628672)
- [INS protein co-treated with Dexamethasone co-treated with 1-Methyl-3-isobutylxanthine co-treated with Indomethacin co-treated with bisphenol F] results in decreased expression of PPIA mRNA (PMID 28628672)
- [INS protein co-treated with Dexamethasone co-treated with 1-Methyl-3-isobutylxanthine co-treated with Indomethacin co-treated with bisphenol F] results in decreased expression of PPIP5K1 mRNA (PMID 28628672)
- [INS protein co-treated with Dexamethasone co-treated with 1-Methyl-3-isobutylxanthine co-treated with Indomethacin co-treated with bisphenol F] results in decreased expression of PPP1CA mRNA (PMID 28628672)
- [INS protein co-treated with Dexamethasone co-treated with 1-Methyl-3-isobutylxanthine co-treated with Indomethacin co-treated with bisphenol F] results in decreased expression of PPP3CA mRNA (PMID 28628672)
- [INS protein co-treated with Dexamethasone co-treated with 1-Methyl-3-isobutylxanthine co-treated with Indomethacin co-treated with bisphenol F] results in decreased expression of PRDM4 mRNA (PMID 28628672)
- [INS protein co-treated with Dexamethasone co-treated with 1-Methyl-3-isobutylxanthine co-treated with Indomethacin co-treated with bisphenol F] results in decreased expression of PRDX2 mRNA (PMID 28628672)
- [INS protein co-treated with Dexamethasone co-treated with 1-Methyl-3-isobutylxanthine co-treated with Indomethacin co-treated with bisphenol F] results in decreased expression of PRDX3 mRNA (PMID 28628672)
- [INS protein co-treated with Dexamethasone co-treated with 1-Methyl-3-isobutylxanthine co-treated with Indomethacin co-treated with bisphenol F] results in decreased expression of PRKAG1 mRNA (PMID 28628672)
- [INS protein co-treated with Dexamethasone co-treated with 1-Methyl-3-isobutylxanthine co-treated with Indomethacin co-treated with bisphenol F] results in decreased expression of PRKDC mRNA (PMID 28628672)
- [INS protein co-treated with Dexamethasone co-treated with 1-Methyl-3-isobutylxanthine co-treated with Indomethacin co-treated with bisphenol F] results in decreased expression of PRMT1 mRNA (PMID 28628672)
- [INS protein co-treated with Dexamethasone co-treated with 1-Methyl-3-isobutylxanthine co-treated with Indomethacin co-treated with bisphenol F] results in decreased expression of PRMT2 mRNA (PMID 28628672)
- [INS protein co-treated with Dexamethasone co-treated with 1-Methyl-3-isobutylxanthine co-treated with Indomethacin co-treated with bisphenol F] results in decreased expression of PRMT3 mRNA (PMID 28628672)
- [INS protein co-treated with Dexamethasone co-treated with 1-Methyl-3-isobutylxanthine co-treated with Indomethacin co-treated with bisphenol F] results in decreased expression of PRPF8 mRNA (PMID 28628672)
- [INS protein co-treated with Dexamethasone co-treated with 1-Methyl-3-isobutylxanthine co-treated with Indomethacin co-treated with bisphenol F] results in decreased expression of PRPSAP1 mRNA (PMID 28628672)
- [INS protein co-treated with Dexamethasone co-treated with 1-Methyl-3-isobutylxanthine co-treated with Indomethacin co-treated with bisphenol F] results in decreased expression of PRPSAP2 mRNA (PMID 28628672)
- [INS protein co-treated with Dexamethasone co-treated with 1-Methyl-3-isobutylxanthine co-treated with Indomethacin co-treated with bisphenol F] results in decreased expression of PRRC1 mRNA (PMID 28628672)
- [INS protein co-treated with Dexamethasone co-treated with 1-Methyl-3-isobutylxanthine co-treated with Indomethacin co-treated with bisphenol F] results in decreased expression of PRRC2B mRNA (PMID 28628672)
- [INS protein co-treated with Dexamethasone co-treated with 1-Methyl-3-isobutylxanthine co-treated with Indomethacin co-treated with bisphenol F] results in decreased expression of PRRC2C mRNA (PMID 28628672)
- [INS protein co-treated with Dexamethasone co-treated with 1-Methyl-3-isobutylxanthine co-treated with Indomethacin co-treated with bisphenol F] results in decreased expression of PRRG3 mRNA (PMID 28628672)
- [INS protein co-treated with Dexamethasone co-treated with 1-Methyl-3-isobutylxanthine co-treated with Indomethacin co-treated with bisphenol F] results in decreased expression of PRSS12 mRNA (PMID 28628672)
- [INS protein co-treated with Dexamethasone co-treated with 1-Methyl-3-isobutylxanthine co-treated with Indomethacin co-treated with bisphenol F] results in decreased expression of PTPN14 mRNA (PMID 28628672)
- [INS protein co-treated with Dexamethasone co-treated with 1-Methyl-3-isobutylxanthine co-treated with Indomethacin co-treated with bisphenol F] results in decreased expression of PTPRF mRNA (PMID 28628672)
- [INS protein co-treated with Dexamethasone co-treated with 1-Methyl-3-isobutylxanthine co-treated with Indomethacin co-treated with bisphenol F] results in decreased expression of PUS7 mRNA (PMID 28628672)
- [INS protein co-treated with Dexamethasone co-treated with 1-Methyl-3-isobutylxanthine co-treated with Indomethacin co-treated with bisphenol F] results in decreased expression of PWWP2A mRNA (PMID 28628672)
- [INS protein co-treated with Dexamethasone co-treated with 1-Methyl-3-isobutylxanthine co-treated with Indomethacin co-treated with bisphenol F] results in decreased expression of RAB29 mRNA (PMID 28628672)
- [INS protein co-treated with Dexamethasone co-treated with 1-Methyl-3-isobutylxanthine co-treated with Indomethacin co-treated with bisphenol F] results in decreased expression of RACK1 mRNA (PMID 28628672)
- [INS protein co-treated with Dexamethasone co-treated with 1-Methyl-3-isobutylxanthine co-treated with Indomethacin co-treated with bisphenol F] results in decreased expression of RAD51-AS1 mRNA (PMID 28628672)
- [INS protein co-treated with Dexamethasone co-treated with 1-Methyl-3-isobutylxanthine co-treated with Indomethacin co-treated with bisphenol F] results in decreased expression of RAI1 mRNA (PMID 28628672)
- [INS protein co-treated with Dexamethasone co-treated with 1-Methyl-3-isobutylxanthine co-treated with Indomethacin co-treated with bisphenol F] results in decreased expression of RAN mRNA (PMID 28628672)
- [INS protein co-treated with Dexamethasone co-treated with 1-Methyl-3-isobutylxanthine co-treated with Indomethacin co-treated with bisphenol F] results in decreased expression of RASA1 mRNA (PMID 28628672)
- [INS protein co-treated with Dexamethasone co-treated with 1-Methyl-3-isobutylxanthine co-treated with Indomethacin co-treated with bisphenol F] results in decreased expression of RERE mRNA (PMID 28628672)
- [INS protein co-treated with Dexamethasone co-treated with 1-Methyl-3-isobutylxanthine co-treated with Indomethacin co-treated with bisphenol F] results in decreased expression of RFT1 mRNA (PMID 28628672)
- [INS protein co-treated with Dexamethasone co-treated with 1-Methyl-3-isobutylxanthine co-treated with Indomethacin co-treated with bisphenol F] results in decreased expression of RHBDF1 mRNA (PMID 28628672)
- [INS protein co-treated with Dexamethasone co-treated with 1-Methyl-3-isobutylxanthine co-treated with Indomethacin co-treated with bisphenol F] results in decreased expression of RHOC mRNA (PMID 28628672)
- [INS protein co-treated with Dexamethasone co-treated with 1-Methyl-3-isobutylxanthine co-treated with Indomethacin co-treated with bisphenol F] results in decreased expression of RIC8A mRNA (PMID 28628672)
- [INS protein co-treated with Dexamethasone co-treated with 1-Methyl-3-isobutylxanthine co-treated with Indomethacin co-treated with bisphenol F] results in decreased expression of RILPL1 mRNA (PMID 28628672)
- [INS protein co-treated with Dexamethasone co-treated with 1-Methyl-3-isobutylxanthine co-treated with Indomethacin co-treated with bisphenol F] results in decreased expression of RNASEH1 mRNA (PMID 28628672)
- [INS protein co-treated with Dexamethasone co-treated with 1-Methyl-3-isobutylxanthine co-treated with Indomethacin co-treated with bisphenol F] results in decreased expression of RNF114 mRNA (PMID 28628672)
- [INS protein co-treated with Dexamethasone co-treated with 1-Methyl-3-isobutylxanthine co-treated with Indomethacin co-treated with bisphenol F] results in decreased expression of RNF115 mRNA (PMID 28628672)
- [INS protein co-treated with Dexamethasone co-treated with 1-Methyl-3-isobutylxanthine co-treated with Indomethacin co-treated with bisphenol F] results in decreased expression of RNF24 mRNA (PMID 28628672)
- [INS protein co-treated with Dexamethasone co-treated with 1-Methyl-3-isobutylxanthine co-treated with Indomethacin co-treated with bisphenol F] results in decreased expression of RNF31 mRNA (PMID 28628672)
- [INS protein co-treated with Dexamethasone co-treated with 1-Methyl-3-isobutylxanthine co-treated with Indomethacin co-treated with bisphenol F] results in decreased expression of RNH1 mRNA (PMID 28628672)
- [INS protein co-treated with Dexamethasone co-treated with 1-Methyl-3-isobutylxanthine co-treated with Indomethacin co-treated with bisphenol F] results in decreased expression of RPL10A mRNA (PMID 28628672)
- [INS protein co-treated with Dexamethasone co-treated with 1-Methyl-3-isobutylxanthine co-treated with Indomethacin co-treated with bisphenol F] results in decreased expression of RPL13A mRNA (PMID 28628672)
- [INS protein co-treated with Dexamethasone co-treated with 1-Methyl-3-isobutylxanthine co-treated with Indomethacin co-treated with bisphenol F] results in decreased expression of RPL13 mRNA (PMID 28628672)
- [INS protein co-treated with Dexamethasone co-treated with 1-Methyl-3-isobutylxanthine co-treated with Indomethacin co-treated with bisphenol F] results in decreased expression of RPL17 mRNA (PMID 28628672)
- [INS protein co-treated with Dexamethasone co-treated with 1-Methyl-3-isobutylxanthine co-treated with Indomethacin co-treated with bisphenol F] results in decreased expression of RPL17P33 mRNA (PMID 28628672)
- [INS protein co-treated with Dexamethasone co-treated with 1-Methyl-3-isobutylxanthine co-treated with Indomethacin co-treated with bisphenol F] results in decreased expression of RPL19 mRNA (PMID 28628672)
- [INS protein co-treated with Dexamethasone co-treated with 1-Methyl-3-isobutylxanthine co-treated with Indomethacin co-treated with bisphenol F] results in decreased expression of RPL23AP32 mRNA (PMID 28628672)
- [INS protein co-treated with Dexamethasone co-treated with 1-Methyl-3-isobutylxanthine co-treated with Indomethacin co-treated with bisphenol F] results in decreased expression of RPL26P11 mRNA (PMID 28628672)
- [INS protein co-treated with Dexamethasone co-treated with 1-Methyl-3-isobutylxanthine co-treated with Indomethacin co-treated with bisphenol F] results in decreased expression of RPL32 mRNA (PMID 28628672)
- [INS protein co-treated with Dexamethasone co-treated with 1-Methyl-3-isobutylxanthine co-treated with Indomethacin co-treated with bisphenol F] results in decreased expression of RPLP2 mRNA (PMID 28628672)
- [INS protein co-treated with Dexamethasone co-treated with 1-Methyl-3-isobutylxanthine co-treated with Indomethacin co-treated with bisphenol F] results in decreased expression of RPS10 mRNA (PMID 28628672)
- [INS protein co-treated with Dexamethasone co-treated with 1-Methyl-3-isobutylxanthine co-treated with Indomethacin co-treated with bisphenol F] results in decreased expression of RPS18 mRNA (PMID 28628672)
- [INS protein co-treated with Dexamethasone co-treated with 1-Methyl-3-isobutylxanthine co-treated with Indomethacin co-treated with bisphenol F] results in decreased expression of RPS27 mRNA (PMID 28628672)
- [INS protein co-treated with Dexamethasone co-treated with 1-Methyl-3-isobutylxanthine co-treated with Indomethacin co-treated with bisphenol F] results in decreased expression of RPS2P18 mRNA (PMID 28628672)
- [INS protein co-treated with Dexamethasone co-treated with 1-Methyl-3-isobutylxanthine co-treated with Indomethacin co-treated with bisphenol F] results in decreased expression of RPS2P32 mRNA (PMID 28628672)
- [INS protein co-treated with Dexamethasone co-treated with 1-Methyl-3-isobutylxanthine co-treated with Indomethacin co-treated with bisphenol F] results in decreased expression of RPS3 mRNA (PMID 28628672)
- [INS protein co-treated with Dexamethasone co-treated with 1-Methyl-3-isobutylxanthine co-treated with Indomethacin co-treated with bisphenol F] results in decreased expression of RPS3P6 mRNA (PMID 28628672)
- [INS protein co-treated with Dexamethasone co-treated with 1-Methyl-3-isobutylxanthine co-treated with Indomethacin co-treated with bisphenol F] results in decreased expression of RPS6 mRNA (PMID 28628672)
- [INS protein co-treated with Dexamethasone co-treated with 1-Methyl-3-isobutylxanthine co-treated with Indomethacin co-treated with bisphenol F] results in decreased expression of RPSAP30 mRNA (PMID 28628672)
- [INS protein co-treated with Dexamethasone co-treated with 1-Methyl-3-isobutylxanthine co-treated with Indomethacin co-treated with bisphenol F] results in decreased expression of RPSAP47 mRNA (PMID 28628672)
- [INS protein co-treated with Dexamethasone co-treated with 1-Methyl-3-isobutylxanthine co-treated with Indomethacin co-treated with bisphenol F] results in decreased expression of RPSAP52 mRNA (PMID 28628672)
- [INS protein co-treated with Dexamethasone co-treated with 1-Methyl-3-isobutylxanthine co-treated with Indomethacin co-treated with bisphenol F] results in decreased expression of RRAGC mRNA (PMID 28628672)
- [INS protein co-treated with Dexamethasone co-treated with 1-Methyl-3-isobutylxanthine co-treated with Indomethacin co-treated with bisphenol F] results in decreased expression of RRBP1 mRNA (PMID 28628672)
- [INS protein co-treated with Dexamethasone co-treated with 1-Methyl-3-isobutylxanthine co-treated with Indomethacin co-treated with bisphenol F] results in decreased expression of RRP12 mRNA (PMID 28628672)
- [INS protein co-treated with Dexamethasone co-treated with 1-Methyl-3-isobutylxanthine co-treated with Indomethacin co-treated with bisphenol F] results in decreased expression of RTCB mRNA (PMID 28628672)
